EC 4.2.3.81: exo-alpha-bergamotene synthase

Other names: trans-alpha-bergamotene synthase
Class: Lyases (EC 4.-.-.-) > Carbon-oxygen lyases (EC 4.2.-.-) > Acting on phosphates (EC 4.2.3.-)
Reaction catalysed:
- (2E,6E)-farnesyl diphosphate = (1S,5S,6R)-alpha-bergamotene + diphosphate
Rhea reactions: (2E,6E)-farnesyl diphosphate = (1S,5S,6R)-alpha-bergamotene + diphosphate (RHEA:31427)
Comments:
- The enzyme synthesizes a mixture of sesquiterpenoids from (2E,6E)-farnesyl diphosphate.
- As well as (-)-exo-alpha-bergamotene (74%) there were (E)-nerolidol (10%), (Z)-alpha-bisabolene (6%), (E)-beta-farnesene (5%) and beta-sesquiphellandrene (1%).
Cofactors recorded on its proteins: Mg(2+) (10), Mn(2+) (9)
Pathways recorded on its proteins:
- Secondary metabolite biosynthesis; terpenoid biosynthesis (6)

Swiss-Prot proteins (10 in 9 organisms):
- Hedychium coronarium (White butterfly ginger-lily): TPS8 (U5PZT6)
- Lavandula angustifolia (Lavender): Q2XSC4
- Phyla dulcis (Aztec sweet herb) (Lippia dulcis): J7LQ09
- Santalum album (Indian sandalwood): E3W202
- Santalum austrocaledonicum (Sandalwood): E3W203
- Santalum spicatum (Australian sandalwood): E3W204
- Solanum habrochaites (Wild tomato) (Lycopersicon hirsutum): TPS17 (G8H5N0)
- Solanum lycopersicum (Tomato) (Lycopersicon esculentum): TPS17 (G5CV52)
- Zea mays (Maize): TPS10 (Q2NM15), TPS4 (Q6JD73)
